L-arginine biosynthesis in Escherichia coli O139:H28 (strain E24377A / ETEC)

Class: Amino-acid biosynthesis

Regulator: Arginine repressor, gene argR (EcE24377A_3720), UniProt A7ZSD1
  Location: Cytoplasm
  Function: Regulates arginine biosynthesis genes.

Sub-pathway: L-ornithine from N(2)-acetyl-L-ornithine (linear)
Step 1 of 1: Acetylornithine deacetylase, gene argE (EcE24377A_4496), UniProt A7ZUH5, EC 3.5.1.16
  N(2)-acetyl-L-ornithine + H2O = L-ornithine + acetate [RHEA:15941]
  Cofactors: Zn(2+), Co(2+), glutathione
  Location: Cytoplasm
  Evidence for the pathway: by sequence model

Sub-pathway: L-arginine from L-ornithine and carbamoyl phosphate
Step 1 of 3: Ornithine carbamoyltransferase, gene argI (EcE24377A_4825), UniProt A7ZVD3, EC 2.1.3.3
  carbamoyl phosphate + L-ornithine = L-citrulline + phosphate + H(+) [RHEA:19513]
  Location: Cytoplasm
  Function: Reversibly catalyzes the transfer of the carbamoyl group from carbamoyl phosphate (CP) to the N(epsilon) atom of ornithine (ORN) to produce L-citrulline.
  Evidence for the pathway: by sequence model
Step 2 of 3: Argininosuccinate synthase, gene argG (EcE24377A_3657), UniProt A7ZS69, EC 6.3.4.5
  L-citrulline + L-aspartate + ATP = 2-(N(omega)-L-arginino)succinate + AMP + diphosphate + H(+) [RHEA:10932]
  Location: Cytoplasm
  Evidence for the pathway: by sequence model
Step 3 of 3: Argininosuccinate lyase, gene argH (EcE24377A_4499), UniProt A7ZUH8, EC 4.3.2.1
  2-(N(omega)-L-arginino)succinate = fumarate + L-arginine [RHEA:24020]
  Location: Cytoplasm
  Evidence for the pathway: by sequence model

Sub-pathway: N(2)-acetyl-L-ornithine from L-glutamate
Step 2 of 4: Acetylglutamate kinase, gene argB (EcE24377A_4498), UniProt A7ZUH7, EC 2.7.2.8
  N-acetyl-L-glutamate + ATP = N-acetyl-L-glutamyl 5-phosphate + ADP [RHEA:14629]
  Location: Cytoplasm
  Function: Catalyzes the ATP-dependent phosphorylation of N-acetyl-L-glutamate.
  Evidence for the pathway: by sequence model
